L-tryptophan biosynthesis in Agathobacter rectalis (strain ATCC 33656 / DSM 3377 / JCM 17463 / KCTC 5835 / VPI 0990) (Eubacterium rectale)

Class: Amino-acid biosynthesis

Sub-pathway: L-tryptophan from chorismate
Step 2 of 5: Anthranilate phosphoribosyltransferase, gene trpD (EUBREC_2978), UniProt C4ZI69, EC 2.4.2.18
  N-(5-phospho-beta-D-ribosyl)anthranilate + diphosphate = 5-phospho-alpha-D-ribose 1-diphosphate + anthranilate [RHEA:11768]
  Cofactors: Mg(2+)
  Evidence for the pathway: by sequence model
